IMP biosynthesis via de novo pathway in Streptococcus pneumoniae (strain P1031)

Class: Purine metabolism

Sub-pathway: 5-amino-1-(5-phospho-D-ribosyl)imidazole from N(2)-formyl-N(1)-(5-phospho-D-ribosyl)glycinamide
Step 2 of 2: Phosphoribosylformylglycinamidine cyclo-ligase, gene purM (SPP_0112), UniProt C1CHV9, EC 6.3.3.1
  2-formamido-N(1)-(5-O-phospho-beta-D-ribosyl)acetamidine + ATP = 5-amino-1-(5-phospho-beta-D-ribosyl)imidazole + ADP + phosphate + H(+) [RHEA:23032]
  Location: Cytoplasm
  Evidence for the pathway: by sequence model

Sub-pathway: 5-amino-1-(5-phospho-D-ribosyl)imidazole-4-carboxamide from 5-amino-1-(5-phospho-D-ribosyl)imidazole-4-carboxylate
Step 1 of 2: Phosphoribosylaminoimidazole-succinocarboxamide synthase, gene purC (SPP_0109), UniProt C1CHV6, EC 6.3.2.6
  5-amino-1-(5-phospho-D-ribosyl)imidazole-4-carboxylate + L-aspartate + ATP = (2S)-2-[5-amino-1-(5-phospho-beta-D-ribosyl)imidazole-4-carboxamido]succinate + ADP + phosphate + 2 H(+) [RHEA:22628]
  Evidence for the pathway: by sequence model

Sub-pathway: 5-formamido-1-(5-phospho-D-ribosyl)imidazole-4-carboxamide from 5-amino-1-(5-phospho-D-ribosyl)imidazole-4-carboxamide (10-formyl THF route)
Step 1 of 1: Bifunctional purine biosynthesis protein PurH, gene purH (SPP_0115), UniProt C1CHW2, EC 2.1.2.3, 3.5.4.10
  (6R)-10-formyltetrahydrofolate + 5-amino-1-(5-phospho-beta-D-ribosyl)imidazole-4-carboxamide = 5-formamido-1-(5-phospho-D-ribosyl)imidazole-4-carboxamide + (6S)-5,6,7,8-tetrahydrofolate [RHEA:22192]
  IMP + H2O = 5-formamido-1-(5-phospho-D-ribosyl)imidazole-4-carboxamide [RHEA:18445]
  Evidence for the pathway: by sequence model

Sub-pathway: IMP from 5-formamido-1-(5-phospho-D-ribosyl)imidazole-4-carboxamide
Step 1 of 1: Bifunctional purine biosynthesis protein PurH, gene purH (SPP_0115), UniProt C1CHW2, EC 2.1.2.3, 3.5.4.10
  (6R)-10-formyltetrahydrofolate + 5-amino-1-(5-phospho-beta-D-ribosyl)imidazole-4-carboxamide = 5-formamido-1-(5-phospho-D-ribosyl)imidazole-4-carboxamide + (6S)-5,6,7,8-tetrahydrofolate [RHEA:22192]
  IMP + H2O = 5-formamido-1-(5-phospho-D-ribosyl)imidazole-4-carboxamide [RHEA:18445]
  Evidence for the pathway: by sequence model
